SPOP: innate immunity interactions
Curated in InnateDB. Organism: Homo sapiens.

DAXX physically associates with SPOP (physical association). coimmunoprecipitation, epithelial cell, embryonic kidney cell line, PMID 21988832
MYD88 physically associates with SPOP (physical association). coimmunoprecipitation, epithelial cell, embryonic kidney cell line, PMID 21988832
MYD88 physically associates with SPOP (physical association). pull down, epithelial cell, embryonic kidney cell line, PMID 21988832